Pathway figure: Metabolic pathway for squalene synthesis in oleaginous yeast
Paper: Genetic and bioprocess engineering to improve squalene production in Yarrowia lipolytica. Huan Liu, et al. Bioresour Technol. 2020 Dec;317:123991. PMC7561614, Fig. 1
Text mining of the figure suggests these Homo sapiens genes: MAL, CIT, MVD, KLHL27

Caption: Metabolic pathway for squalene synthesis in oleaginous yeast. MnDH, mannitol dehydrogenase; HXK, hexokinase; MAE1, malic enzyme; ACL2, ATP citrate lyase; IDP2, cytosolic NADP-specific isocitrate dehydrogenase; UGA2, succinate semialdehyde dehydrogenase; PYC1, pyruvate carboxylase; PDC1, pyruvate decarboxylase; ALD, aldehyde dehydrogenase; PDH, pyruvate dehydrogenase complex; ACS, acetyl-CoA synthase; FAS1 and FAS2, fatty acid synthase; ACC1, acetyl-CoA carboxylase; HMG, HMG-CoA reductase; Erg10, acetoacetyl-CoA thiolase; Erg12, mevalonate kinase; Erg8, phosphomevalonate kinase; MVD, mevalonate pyrophosphate decarboxylase; Erg20, farnesyl pyrophosphate synthetase; GPS, geranyl pyrophosphate synthase; SQS, squalene synthase.
